MAP2K5: innate immunity interactions
Curated in InnateDB. Organism: Homo sapiens.

- MAP2K5 interacts with EGR1 (physical association; MAP2K5 dna). chromatin immunoprecipitation assay, prostate cancer cell line, PMID 19032775
- MAP2K5 interacts with MAP3K3 (physical association). isothermal titration calorimetry, PMID 17985933; pull down, PMID 17985933; tandem affinity purification, PMID 14743216; affinity chromatography technology, PMID 14743216; affinity chromatography technology, PMID 11073940; affinity chromatography technology, PMID 19903815; affinity chromatography technology, PMID 12813044; proximity ligation assay, PMID 25241761
- MAP2K5 interacts with Map3k2 (physical association). anti tag coimmunoprecipitation, epithelial cell, embryonic kidney cell line, PMID 19903815
- MAP2K5 interacts with Map3k3 (physical association). anti tag coimmunoprecipitation, epithelial cell, embryonic kidney cell line, PMID 19903815; affinity chromatography technology, PMID 10593883
- MAP2K5 interacts with PRKCZ (physical association). anti bait coimmunoprecipitation, embryonic kidney cell line, PMID 11158308; affinity chromatography technology, PMID 11158308
- MAP2K5 physically interacts with Map3k3 (physical interaction). tandem affinity purification, kidney cell line, PMID 18206350; two hybrid, PMID 10593883; enzymatic study, PMID 10593883
- PRKCI interacts with MAP2K5 (physical association). anti bait coimmunoprecipitation, PMID 11158308; affinity chromatography technology, PMID 12813044